globotriaosylceramide
Chlorocebus aethiops, Comparative Toxicogenomics Database, MeSH C018549

Effects on cell and tissue processes:
- [Cyclosporine results in decreased glycosphingolipid biosynthetic process] which results in decreased abundance of globotriaosylceramide, in Vero Cells (PMID 14662772)
- [Ketoconazole results in decreased glycosphingolipid biosynthetic process] which results in decreased abundance of globotriaosylceramide, in Vero Cells (PMID 14662772)
